Reaction: Isochenodeoxycholic acid [side 1] + 2 Na(+) [side 1] = Isochenodeoxycholic acid [side 2] + 2 Na(+) [side 2]
Mass and charge balanced. Transport between compartments.

The same reaction in each source database:
- BiGG: 2 Sodium [cytosol] + Isochenodeoxycholic acid; 3beta,7alpha,12alpha-Trihydroxy-5beta-cholanic acid [cytosol] = 2 Sodium [extracellular] + Isochenodeoxycholic acid; 3beta,7alpha,12alpha-Trihydroxy-5beta-cholanic acid [extracellular]

Names: Isocholic acid transport via sodium cotransport

Source identifiers: BiGG ISOCHOLt2
MetaNetX MNXR159012
